MCA1
Saccharomyces cerevisiae S288C, Gene Ontology annotations (SGD)

Regulator gene: S000005723, Ca(2+)-dependent cysteine protease MCA1

Targets (1):
- DDI1 (S000000945), Ddi1p: target of calcium-dependent cysteine-type endopeptidase activity, direct assay, PMID 29363267
